DNA-N (cpd26896) in ModelSEED biochemistry

formula C10H14O14P3R4, charge -3; SMILES *OP(=O)([O-])OC[C@H]1O[C@@H](*)C[C@@H]1OP(=O)([O-])OC[C@H]1O[C@@H](*)C[C@@H]1OP(=O)([O-])O*

Synonyms: [DNA]; a deoxyribonucleic acid

MetaCyc DNA-N

Formed in:
- H2O + DNA-with-Alkylated-Adenines <=> 3-Methyladenine + DNA-N (rxn18017, EC 3.2.2.20)
- H2O + Alkylated-DNAs <=> Alkylated-Bases + DNA-N (rxn18018, EC 3.2.2.21)
- H2O + DNA-containing-diamino-hydro-formamidops <=> 2,6-diamino-4-hydroxy-5-formamidopyrimidine + DNA-N (rxn18019, EC 3.2.2.23)
- dATP + Depurinated-DNA <=> Deoxyribose triphosphate + DNA-N (rxn19446, EC 2.6.99.1)
- dGTP + Depurinated-DNA <=> Deoxyribose triphosphate + DNA-N (rxn24517, EC 2.6.99.1)
- 3-Hydroxy-Terminated-DNAs + G-5-prime-PP-5-prime-DNA <=> H+ + GMP + DNA-N (rxn40549)
- ADP + 3-Hydroxy-Terminated-DNAs + 5-Phospho-terminated-DNAs <=> Phosphate + AMP + DNA-N (rxn42642, EC 6.5.1.7)
- NAD + 3-Hydroxy-Terminated-DNAs + 5-Phospho-terminated-DNAs <=> AMP + H+ + Nicotinamide ribonucleotide + DNA-N (rxn42778, EC 6.5.1.2, 6.5.1.6)
- ATP + 3-Hydroxy-Terminated-DNAs + 5-Phospho-terminated-DNAs <=> PPi + AMP + DNA-N (rxn44587, EC 6.5.1.1)
- GTP + 5-Dephospho-DNA + 3-Prime-Phosphate-Terminated-DNAs <=> PPi + GMP + DNA-N (rxn45256)
- 5-Dephospho-DNA + DNA-with-3-prime-pp-5-prime-G-cap <=> H+ + GMP + DNA-N (rxn47520)
- GTP + 3-Hydroxy-Terminated-DNAs + 5-Phospho-terminated-DNAs <=> PPi + GMP + DNA-N (rxn47612)
- 3-Hydroxy-Terminated-DNAs + A-5-prime-PP-5-prime-DNA <=> AMP + 2 H+ + DNA-N (rxn47647)
- PROT-CYS + a DNA methyl phosphotriester <=> H+ + DNA-N + Protein-S-methyl-L-cysteine (rxn57979)
- H2O + DNA-N <=> DNA-N + Deoxy-Ribonucleoside-Monophosphates (rxn60843)
- DNA-N + Deoxy-Ribonucleoside-Triphosphates <=> PPi + DNA-N (rxn60852)
Consumed in:
- ATP + DNA-N <=> ADP + Phosphate + Double-Stranded-DNA-with-terminal-PO4s (rxn17816, EC 3.1.21.3)
- H2O + DNA-N <=> Double-Stranded-DNA-with-terminal-PO4s (rxn17817, EC 3.1.21.4)
- H2O + DNA-N <=> H+ + 3-Hydroxy-Terminated-DNAs + 5-Phospho-terminated-DNAs (rxn17819, EC 3.1.21.7)
- NAD + DNA-N <=> AMP + Nicotinamide ribonucleotide (rxn19635, EC 6.5.1.2)
- DNA-N <=> Nucleoside-Monophosphates (rxn26086, EC 3.1.11.-)
- H2O + DNA-N <=> Nucleoside-Monophosphates (rxn46391, EC 3.1.11.-)
- H2O + ATP + DNA-N <=> ADP + Phosphate + Double-Stranded-DNA-with-terminal-PO4s (rxn47916, EC 3.1.21.3)
- H2O + DNA-N <=> Deoxy-Ribonucleoside-Monophosphates (rxn59384)